Reaction: S-methyl-5'-thioadenosine + 1-aminocyclopropane-1-carboxylate + H(+) = (S)-S-adenosyl-L-methionine
Mass and charge balanced.
Compounds:
- S-methyl-5'-thioadenosine (MNXM1101977; chebi:17509), C11H15N5O3S, charge 0, SMILES CSC[C@H]1O[C@@H](N2C=NC3=C2N=CN=C3N)[C@H](O)[C@@H]1O
- 1-aminocyclopropane-1-carboxylate (MNXM1128; chebi:58360), C4H7NO2, charge 0, SMILES [NH3+]C1(C(=O)[O-])CC1
- H(+) (MNXM1; mnx:PROTON), H, charge 1, SMILES [H+]
- (S)-S-adenosyl-L-methionine (MNXM1363766; chebi:142094), C15H23N6O5S, charge 1, SMILES C[S@@+](CC[C@H]([NH3+])C(=O)[O-])C[C@H]1O[C@@H](N2C=NC3=C2N=CN=C3N)[C@H](O)[C@@H]1O

The same reaction in each source database:
- SABIO-RK: S-Adenosyl-L-methionine = 5'-Deoxy-5'-(methylthio)adenosine + 1-Aminocyclopropane-1-carboxylate

Names: 1-aminocyclopropane-1-carboxylate synthase
EC numbers: 4.4.1.14 (1-aminocyclopropane-1-carboxylate synthase)
Source identifiers: SABIO-RK 732
MetaNetX MNXR198597
